Pathway figure: Depression increases levels of epinephrine in serum
Paper: Epinephrine increases malignancy of breast cancer through p38 MAPK signaling pathway in depressive disorders. Xueyan Ouyang, et al. Int J Clin Exp Pathol. 2019;12(6):1932-1946. PMC6949628, F10
Automatic matches of the figure's words to Homo sapiens gene names (unchecked): MAPK14, MAPK3, MAPK8, MAPK11, MAPK13, MAPK12, MAPK1, MAPK9, MAPK10

Caption: Depression increases levels of epinephrine in serum. Epinephrine activates β2-AR, which results in activation of the p38 MAPK signal pathway, enhancing proliferation, migration, and invasion of tumor.
